Riboflavin metabolism in Candidatus Midichloria mitochondrii
Subsystem of Lesiczka2024 - Genome-scale Metabolic Model Midichloria mitochondrii (BioModels MODEL2404170001), a genome-scale metabolic model of Candidatus Midichloria mitochondrii. It holds 1 reaction and 1 gene.
The model assigns no subsystems; reactions are grouped by the KEGG pathway of their KEGG reaction, so a group may be only a fragment of its pathway.

reaction | equation | compartment | EC | gene rule | PMID
Riboflavin kinase | ATP + Riboflavin C17H20N4O6 → ADP + FMN C17H19N4O9P + H+ | cytosol | 2.7.1.26 | Ir9_Mm_00819 | -